MNXR200994: reaction in the MetaNetX namespace

Reaction: 1'-[1,2-di-(9Z-octadecenoyl)-sn-glycero-3-phospho]-3'-[1-(9Z-octadecenoyl)-2-hexadecanoyl-sn-glycero-3-phospho]-glycerol (MNXM1105479) + 1-(9Z-hexadecenoyl)-sn-glycero-3-phosphocholine (MNXM32519) = 1'-[1,2-di-(9Z-octadecenoyl)-sn-glycero-3-phospho]-3'-[1-(9Z-octadecenoyl)-sn-glycero-3-phospho]-glycerol (MNXM146031) + 1-(9Z-hexadecenoyl)-2-hexadecanoyl-sn-glycero-3-phosphocholine (MNXM69376)
Mass and charge balanced.
Compounds:
- 1'-[1,2-di-(9Z-octadecenoyl)-sn-glycero-3-phospho]-3'-[1-(9Z-octadecenoyl)-2-hexadecanoyl-sn-glycero-3-phospho]-glycerol (MNXM1105479; chebi:173221), C79H146O17P2, charge -2, SMILES CCCCCCCC/C=C\CCCCCCCC(=O)OC[C@H](COP(=O)([O-])OCC(O)COP(=O)([O-])OC[C@@H](COC(=O)CCCCCCC/C=C\CCCCCCCC)OC(=O)CCCCCCCCCCCCCCC)OC(=O)CCCCCCC/C=C\CCCCCCCC
- 1-(9Z-hexadecenoyl)-sn-glycero-3-phosphocholine (MNXM32519; chebi:73851), C24H48NO7P, charge 0, SMILES CCCCCC/C=C\CCCCCCCC(=O)OC[C@@H](O)COP(=O)([O-])OCC[N+](C)(C)C
- 1'-[1,2-di-(9Z-octadecenoyl)-sn-glycero-3-phospho]-3'-[1-(9Z-octadecenoyl)-sn-glycero-3-phospho]-glycerol (MNXM146031; chebi:77259), C63H116O16P2, charge -2, SMILES CCCCCCCC/C=C\CCCCCCCC(=O)OC[C@@H](O)COP(=O)([O-])OCC(O)COP(=O)([O-])OC[C@@H](COC(=O)CCCCCCC/C=C\CCCCCCCC)OC(=O)CCCCCCC/C=C\CCCCCCCC
- 1-(9Z-hexadecenoyl)-2-hexadecanoyl-sn-glycero-3-phosphocholine (MNXM69376; chebi:89731), C40H78NO8P, charge 0, SMILES CCCCCC/C=C\CCCCCCCC(=O)OC[C@H](COP(=O)([O-])OCC[N+](C)(C)C)OC(=O)CCCCCCCCCCCCCCC

The same reaction in each source database:
- Rhea 67820: 1'-[1,2-di-(9Z-octadecenoyl)-sn-glycero-3-phospho]-3'-[1-(9Z-octadecenoyl)-2-hexadecanoyl-sn-glycero-3-phospho]-glycerol + 1-(9Z-hexadecenoyl)-sn-glycero-3-phosphocholine = 1-(9Z-hexadecenoyl)-2-hexadecanoyl-sn-glycero-3-phosphocholine + 1'-[1,2-di-(9Z-octadecenoyl)-sn-glycero-3-phospho]-3'-[1-(9Z-octadecenoyl)-sn-glycero-3-phospho]-glycerol
